ß-oxidation pathway for fatty acids is strongly downregulated by oxaliplatin
Oxaliplatin-induced cardiotoxicity in mice is connected to the changes in energy metabolism in the heart tissue. Junwei Du, et al. bioRxiv. 2023 May 25;NA(NA). PMC10245950, F9

Abbreviations: ACAT1, acetyl-CoA acetyltransferase 1 (Acat1), ACSL1, acyl-CoA synthetase long chain family member 1 (Acsl1); CACT, Carnitine acylcarnitine translocase (Slc25a20); CPT1B, Carnitine O-palmitoyltransferase 1 (Cpt1b); CPT2, Carnitine O-palmitoyltransferase 2 (Cpt2); ECHS1, enoyl-CoA hydratase, short chain 1 (Echs1); HADH, hydroxyacyl-CoA dehydrogenase (Hadh); HADHA, hydroxyacyl-CoA dehydrogenase alpha and beta subunits of the mitochondrial trifunction protein complex (Hadha and Hadhb); H-FABP, heart fatty acid binding protein (Fabp3); LCAD, long chain acyl-CoA dehydrogenases (Acadl); MCAD, medium chain acyl-CoA dehydrogenase (Acadm); MTP, mitochondrial trifunction protein complex; SCAD, small chain acyl-CoA dehydrogenase (Acads); VLCAD, very long chain acyl-CoA dehydrogenases (Acadvl); VDAC, voltage dependent ion channels (Vdac1, Vdac2, or Vdac3). The pathway is derived from the KEGG database. Blue – upregulated genes, red downregulated genes, grey – not affected genes

Candidate Homo sapiens genes, from OCR of the figure and alias matching: ACSL1, CPT1B, CPT2, C6, ECHS1, HADHA, OGDH, HADHB, HADH, ACAT1
